MNXR115259: palmitoyl-protein hydrolase

Reaction: hexadecanoate + a protein = a palmitoylated protein + H2O
Not balanced or not checked.
Compounds:
- hexadecanoate (MNXM108; chebi:7896), C16H31O2, charge -1, SMILES CCCCCCCCCCCCCCCC(=O)[O-]
- a protein (MNXM733323; metacycM:General-Protein-Substrates), C4H4N2O3*4, charge 0, SMILES [*]N[C@@H]([*])C(=O)N[C@@H]([*])C(=O)O[*]
- a palmitoylated protein (MNXM20289; metacycM:Palmitoyl-proteins)
- H2O (WATER; mnx:WATER), H2O, charge 0, SMILES [H]O[H]
EC numbers: 3.1.2.22 (palmitoyl-protein hydrolase)

The same reaction in each source database:
- MetaCyc 3.1.2.22-RXN: a palmitoylated protein + H2O => palmitate + a protein
